Hdhd3 (MGI:MGI:1919998)
GO-CAM causal activity model. Organism: Mus musculus.

Other statements:
- Hdhd3 (located in mitochondrion (part of brain)) [PMID 14651853]
- Hdhd3 (located in mitochondrion (part of heart)) [PMID 14651853]
- Hdhd3 (located in mitochondrion (part of liver)) [PMID 14651853]
- Hdhd3 (located in mitochondrion (part of metanephros)) [PMID 14651853]